MNXR205750: reaction in the MetaNetX namespace

Reaction: L-dehydroascorbic acid (MNXM1108062) + Peptidylamidoglycolate (MNXM1563825) + H2O (WATER) = Peptidylglycine (MNXM1563826) + H(+) (MNXM1) + L-ascorbate (MNXM727871) + O2 (MNXM735438)
Mass and charge balanced.

The same reaction in each source database:
- VMH HMR_9542: Water + dehydroascorbide(1-) + Peptidylamidoglycolate => O2 + h + L-ascorbate + Peptidylglycine
